CDK2AP1: innate immunity interactions
Curated in InnateDB. Organism: Homo sapiens.

- ZNF219 interacts with CDK2AP1 (physical association). anti tag coimmunoprecipitation, epithelial cell, embryonic kidney cell line, PMID 26186194